# Vasoconstrictor
Organism: Homo sapiens
Source: UniProt keyword, keyword

Members (5):
AGT, AVP, EDN1, EDN2, EDN3